Leonurine Attenuates CCl4-Induced Hepatic Fibrosis in Mice via the Hippo-YAP Pathway
Leonurine Attenuates CCl4-Induced Hepatic Fibrosis in Mice via the Hippo-YAP Pathway. Pengru Wang, et al. Drug Des Devel Ther. 2025;19(NA). PMC12320140, F9

Schematic representation of Leonurine delaying the progression of liver fibrosis by blocking the Hippo-YAP pathway

Automatic matches of the figure's words to Homo sapiens gene names (unchecked): COL1A1, ANKRD1, MST1, LATS1
Automatic matches of the figure's words to Mus musculus gene names (unchecked): Col1a1, Ankrd1, Mst1, Lats1
